EC 3.4.21.43: classical-complement-pathway C3/C5 convertase (BRENDA) (part 2 of 2)
Reaction: Selective cleavage of Arg-/-Ser bond in complement component C3 alpha-chain to form C3a and C3b, and Arg-/- bond in complement component C5 alpha-chain to form C5a and C5b
Cloning in Homo sapiens: expression of C2 in insect cells [Krishnan 2007]; full-length C2 cDNA cloned into the baculovirus expression vector pACgp67A and cotransfected with BD Baculogold Bright linearized baculovirus DNA into sf9 insect cells. High-titer stocks produced in sf9 insect cells and used to infect High Five insect cells for protein expression [Krishnan 2009]
Purification in Homo sapiens: complement C2, by gel filtration [Krishnan 2009]; complement proteins purified by gel filtration, to homogeneity [Rawal 2008]
Application in Homo sapiens: medicine (activation of complement via the lectin pathway may be a more prominent contributor to the pathology of inflammatory reactions as compared to activation of complement via the classical pathway) [Rawal 2008]
Names used in Homo sapiens: C4b,C2a [Pangburn 2002]; C4b,C2a (soluble form of the enzyme) [Rawal 2003]; classical pathway C3/C5 convertase [Rawal 2003, Zwarthoff 2018]; EAC1,C4b,C2a (surface-bound form of the enzyme) [Rawal 2003]; C4b2a [Kuttner-Kondo 2003, Kuttner-Kondo 2007, Krishnan 2007, Spiller 2006, Milder 2006, Okroj 2012]; C3 convertase [Moller-Kristensen 2007, Mark 2008, Kuttner-Kondo 2007, Jongerius 2007, Spitzer 2007, Krishnan 2007, Spiller 2006, Milder 2006, Krishnan 2009, Lee 2013, Okroj 2012, Kim 2014]; C3bBb [Kuttner-Kondo 2007, Jongerius 2007, Spiller 2006, Milder 2006]; C3b 2 Bb [Jongerius 2007]; C4b2aC3b [Jongerius 2007, Okroj 2012]; C5 convertase [Jongerius 2007, Krishnan 2007, Spiller 2006, Milder 2006, Rawal 2008, Okroj 2012, Kim 2014]; C3bBbP [Spitzer 2007]; C3bBb (alternative pathway C3 convertase) [Krishnan 2007]; C3b2Bb [Spiller 2006]; C4b2a3b [Spiller 2006, Laursen 2010]; C4bC2a [Krishnan 2009]; C3/C5 convertase [Rawal 2008]; classical pathway C5 convertase [Katschke 2009, Laursen 2010]; CP C5 convertase [Katschke 2009]; classical C3 convertase [Okroj 2012]; classical C5 convertase [Okroj 2012]; C4b2a (C3 convertase) [Zwarthoff 2018]; C4b2a(C3b)n (C5 convertase) [Zwarthoff 2018]; CP C3/C5 convertase [Zwarthoff 2018]; classical pathway C3 convertase [Fridkis-Hareli 2019]; CP C3 convertase [Fridkis-Hareli 2019]

Protein in Ovis aries: studied in [Roumenina 2009, Rawal 2009]
Substrates and products in Ovis aries: complement component C3 + H2O -> complement component C3a + complement component C3b [Roumenina 2009, Rawal 2009]; complement component C5 + H2O -> complement component C5a + complement component C5b [Rawal 2009]
Inhibitors (-) in Ovis aries: C4b-binding protein (regulates assembly and decay of the classical pathway C3/C5 convertase 4times lower than the lectin pathway convertase) [Rawal 2009]
IC50 in Ovis aries: 0.000005 mM for C4b-binding protein (IC50 for the inhibition of formation of soluble C3 convertase (C4b,C2a)) [Rawal 2009]; 0.000011 mM for C4b-binding protein (IC50 for the acceleration of decay of surface-bound C3 convertase (EAC1,C4b,C2a)) [Rawal 2009]; 0.000017 mM for C4b-binding protein (IC50 for the acceleration of decay of soluble C3 convertase (C4b,C2a)) [Rawal 2009]; 0.00002 mM for C4b-binding protein (IC50 for the acceleration of decay of high affinity C5 convertase (EAC1,C3bC4b,C2a)) [Rawal 2009]; 0.000035 mM for C4b-binding protein (IC50 for the inhibition of formation of surface-bound C3 convertase (EAC1,C4b,C2a)) [Rawal 2009]; 0.000072 mM for C4b-binding protein (IC50 for the inhibition of formation of high affinity C5 convertase (EAC1,C3bC4b,C2a)) [Rawal 2009]
Source tissue in Ovis aries: erythrocyte [Roumenina 2009, Rawal 2009]
Stability in Ovis aries: the C3 convertase is stabilized by the binding of properdin [Roumenina 2009]
Names used in Ovis aries: C3bBb [Roumenina 2009]; classical pathway C3 convertase [Roumenina 2009]; classical pathway C3/C5 convertase [Rawal 2009]; high affinity C5 convertase (EAC1,C3bC4b,C2a) [Rawal 2009]; soluble C3 convertase (C4b,C2a) [Rawal 2009]; surface-bound C3 convertase (EAC1,C4b,C2a) [Rawal 2009]

Protein in Mus musculus: studied in [Leinhase 2006, Banda 2010, Ramos 2012]
Natural substrates and products in Mus musculus: pharmacological complement inhibition at the C3 convertase level promotes neuronal survival, neuroprotective intracerebral gene expression, and neurological outcome after traumatic brain injury, overview [Leinhase 2006]
Substrates and products in Mus musculus: complement component C3 + H2O -> complement component C3a + complement component C3b [Banda 2010]; complement component C5 + H2O -> complement component C5a + complement component C5b [Banda 2010]
Inhibitors (-) in Mus musculus: complement receptor type 1-related protein y (i.e. Crry, a mouse-specific complement inhibitor, expressed in astrocytes, microglia, and neurons of murine brain, in vivo and in vitro inhibition of C3 convertase, overview) [Leinhase 2006]
Function in Mus musculus: physiological function (neither the classical nor the alternative complement pathways are required for disease development of experimental cerebral malaria. C3-/- mice develop severe experimental cerebral malaria through activation of C5 independent of complement C5 convertases by terminal pathway activation. C5 is activated in experimental cerebral malaria through the extrinsic protease pathway, overview. C5-/- mice are highly resistant to experimental cerebral malaria) [Ramos 2012]
Expression in Mus musculus: down-regulated (C3a generation and C5a generation is decreased in mice deficient in factor B) [Banda 2010]
Source tissue in Mus musculus: brain [Leinhase 2006]; hippocampus [Leinhase 2006]; neuron (pyramidal neurons) [Leinhase 2006]; serum [Banda 2010]
Application in Mus musculus: pharmacology (pharmacological complement inhibition at the C3 convertase level is a promising approach for attenuation of neuroinflammation and secondary neurodegeneration after head injury) [Leinhase 2006]
Names used in Mus musculus: C3 convertase [Leinhase 2006, Banda 2010]; C5 convertase [Banda 2010, Ramos 2012]

Protein in Rattus norvegicus: studied in [Wallis 2007]
Natural substrates and products in Rattus norvegicus: complement component C5 + H2O -> complement component C5a + complement component C5b (C5 convertases, C4b2a3b and C3b2Bb, cleave C5 into the anaphylatoxin C5a and C5b, overview) [Wallis 2007]; complement componentC3 + H2O -> complement component C3a + complement component C3b (C3 convertases, C4b2a and C3bBb, cleave C3 into the anaphylatoxin C3a and C3b, overview) [Wallis 2007]; the enzyme catalyzes the central step of the complement cascade, overview, molecular interactions between MBL-associated serine protease-2, MASP-2, C4, and C2 and their activation fragments leading to complement activation via the lectin pathway, MASP-2 cleaves C4 releasing C4a and generating C4b, which attaches covalently to the pathogen surface upon exposure of its reactive thioester, C2 binds to C4b and is also cleaved by MASP-2 to form the C3 convertase C4b2a, overview [Wallis 2007]
Activators (+) in Rattus norvegicus: molecular interactions between MASP-2, C4, and C2 and their activation fragments leading to complement activation via the lectin pathway, overview [Wallis 2007]
Names used in Rattus norvegicus: C3 convertase [Wallis 2007]; C4b2a [Wallis 2007]

References:
[Pangburn 2002] Pangburn, M.K.; Rawal, N. Structure and function of complement C5 convertase enzymes (2002), Biochem. Soc. Trans., 30, 1006-1010.
[Rawal 2003] Rawal, N.; Pangburn, M.K. Formation of high affinity C5 convertase of the classical pathway of complement (2003), J. Biol. Chem., 278, 38476-38483.
[Kuttner-Kondo 2003] Kuttner-Kondo, L.A.; Dybvig, M.P.; Mitchell, L.M.; Muqim, N.; Atkinson, J.P.; Medof, M.E.; Hourcade, D.E. A corresponding tyrosine residue in the C2/factor B type A domain is a hot spot in the decay acceleration of the complement C3 convertases (2003), J. Biol. Chem., 278, 52386-52391.
[Moller-Kristensen 2007] Moller-Kristensen, M.; Thiel, S.; Sjoeholm, A.; Matsushita, M.; Jensenius, J.C. Cooperation between MASP-1 and MASP-2 in the generation of C3 convertase through the MBL pathway (2007), Int. Immunol., 19, 141-149.
[Leinhase 2006] Leinhase, I.; Schmidt, O.I.; Thurman, J.M.; Hossini, A.M.; Rozanski, M.; Taha, M.E.; Scheffler, A.; John, T.; Smith, W.R.; Holers, V.M.; Stahel, P.F. Pharmacological complement inhibition at the C3 convertase level promotes neuronal survival, neuroprotective intracerebral gene expression, and neurological outcome after traumatic brain injury (2006), Exp. Neurol., 199, 454-464.
[Mark 2008] Mark, L.; Proctor, D.G.; Blackbourn, D.J.; Blom, A.M.; Spiller, O.B. Separation of decay-accelerating and cofactor functional activities of Kaposis sarcoma-associated herpesvirus complement control protein using monoclonal antibodies (2008), Immunology, 123, 228-238.
[Kuttner-Kondo 2007] Kuttner-Kondo, L.; Hourcade, D.E.; Anderson, V.E.; Muqim, N.; Mitchell, L.; Soares, D.C.; Barlow, P.N.; Medof, M.E. Structure-based mapping of DAF active site residues that accelerate the decay of C3 convertases (2007), J. Biol. Chem., 282, 18552-18562.
[Wallis 2007] Wallis, R.; Dodds, A.W.; Mitchell, D.A.; Sim, R.B.; Reid, K.B.; Schwaeble, W.J. Molecular interactions between MASP-2, C4, and C2 and their activation fragments leading to complement activation via the lectin pathway (2007), J. Biol. Chem., 282, 7844-7851.
[Jongerius 2007] Jongerius, I.; Koehl, J.; Pandey, M.K.; Ruyken, M.; van Kessel, K.P.; van Strijp, J.A.; Rooijakkers, S.H. Staphylococcal complement evasion by various convertase-blocking molecules (2007), J. Exp. Med., 204, 2461-2471.
[Spitzer 2007] Spitzer, D.; Mitchell, L.M.; Atkinson, J.P.; Hourcade, D.E. Properdin can initiate complement activation by binding specific target surfaces and providing a platform for de novo convertase assembly (2007), J. Immunol., 179, 2600-2608.
[Krishnan 2007] Krishnan, V.; Xu, Y.; Macon, K.; Volanakis, J.E.; Narayana, S.V. The crystal structure of C2a, the catalytic fragment of classical pathway C3 and C5 convertase of human complement (2007), J. Mol. Biol., 367, 224-233.
[Spiller 2006] Spiller, O.B.; Mark, L.; Blue, C.E.; Proctor, D.G.; Aitken, J.A.; Blom, A.M.; Blackbourn, D.J. Dissecting the regions of virion-associated Kaposis sarcoma-associated herpesvirus complement control protein required for complement regulation and cell binding (2006), J. Virol., 80, 4068-4078.
[Milder 2006] Milder, F.J.; Raaijmakers, H.C.; Vandeputte, M.D.; Schouten, A.; Huizinga, E.G.; Romijn, R.A.; Hemrika, W.; Roos, A.; Daha, M.R.; Gros, P. Structure of complement component C2A: implications for convertase formation and substrate binding (2006), Structure, 14, 1587-1597.
[Krishnan 2009] Krishnan, V.; Xu, Y.; Macon, K.; Volanakis, J.E.; Narayana, S.V. The structure of C2b, a fragment of complement component C2 produced during C3 convertase formation (2009), Acta Crystallogr. Sect. D, 65, 266-274.
[Rawal 2008] Rawal, N.; Rajagopalan, R.; Salvi, V.P. Activation of complement component C5: comparison of C5 convertases of the lectin pathway and the classical pathway of complement (2008), J. Biol. Chem., 283, 7853-7863.
[Roumenina 2009] Roumenina, L.T.; Jablonski, M.; Hue, C.; Blouin, J.; Dimitrov, J.D.; Dragon-Durey, M.A.; Cayla, M.; Fridman, W.H.; Macher, M.A.; Ribes, D.; Moulonguet, L.; Rostaing, L.; Satchell, S.C.; Mathieson, P.W.; Sautes-Fridman, C.; Loirat, C.; Regnier, C.H.; Halbwachs-Mecarelli, L.; Fremeaux-Bacchi, V. Hyperfunctional C3 convertase leads to complement deposition on endothelial cells and contributes to atypical hemolytic uremic syndrome (2009), Blood, 114, 2837-2845.
[Banda 2010] Banda, N.K.; Levitt, B.; Wood, A.K.; Takahashi, K.; Stahl, G.L.; Holers, V.M.; Arend, W.P. Complement activation pathways in murine immune complex-induced arthritis and in C3a and C5a generation in vitro (2010), Clin. Exp. Immunol., 159, 100-108.
[Katschke 2009] Katschke, K.J.; Stawicki, S.; Yin, J.; Steffek, M.; Xi, H.; Sturgeon, L.; Hass, P.E.; Loyet, K.M.; Deforge, L.; Wu, Y.; van Lookeren Campagne, M.; Wiesmann, C. Structural and functional analysis of a C3b-specific antibody that selectively inhibits the alternative pathway of complement (2009), J. Biol. Chem., 284, 10473-10479.
[Rawal 2009] Rawal, N.; Rajagopalan, R.; Salvi, V.P. Stringent regulation of complement lectin pathway C3/C5 convertase by C4b-binding protein (C4BP) (2009), Mol. Immunol., 46, 2902-2910.
[Laursen 2010] Laursen, N.S.; Gordon, N.; Hermans, S.; Lorenz, N.; Jackson, N.; Wines, B.; Spillner, E.; Christensen, J.B.; Jensen, M.; Fredslund, F.; Bjerre, M.; Sottrup-Jensen, L.; Fraser, J.D.; Andersen, G.R. Structural basis for inhibition of complement C5 by the SSL7 protein from Staphylococcus aureus (2010), Proc. Natl. Acad. Sci. USA, 107, 3681-3686.
[Ramos 2012] Ramos, T.N.; Darley, M.M.; Weckbach, S.; Stahel, P.F.; Tomlinson, S.; Barnum, S.R. The C5 convertase is not required for activation of the terminal complement pathway in murine experimental cerebral malaria (2012), J. Biol. Chem., 287, 24734-24738.
[Lee 2013] Lee, M.; Guo, J.P.; McGeer, E.G.; McGeer, P.L. Aurin tricarboxylic acid self-protects by inhibiting aberrant complement activation at the C3 convertase and C9 binding stages (2013), Neurobiol. Aging, 34, 1451-1461.
[Okroj 2012] Okroj, M.; Holmquist, E.; King, B.C.; Blom, A.M. Functional analyses of complement convertases using C3 and C5-depleted sera (2012), PLoS ONE, 7, e47245.
[Kim 2014] Kim, H.; Meyer, K.; Di Bisceglie, A.M.; Ray, R. Inhibition of C3 convertase activity by hepatitis C virus as an additional lesion in the regulation of complement components (2014), PLoS ONE, 9, e101422.
[Zwarthoff 2018] Zwarthoff, S.A.; Berends, E.T.M.; Mol, S.; Ruyken, M.; Aerts, P.C.; Jozsi, M.; de Haas, C.J.C.; Rooijakkers, S.H.M.; Gorham, R.D. Functional characterization of alternative and classical pathway C3/C5 convertase activity and inhibition using purified models (2018), Front. Immunol., 9, 1691 .
[Fridkis-Hareli 2019] Fridkis-Hareli, M.; Storek, M.; Or, E.; Altman, R.; Katti, S.; Sun, F.; Peng, T.; Hunter, J.; Johnson, K.; Wang, Y.; Lundberg, A.S.; Mehta, G.; Banda, N.K.; Michael Holers, V. The human complement receptor type 2 (CR2)/CR1 fusion protein TT32, a novel targeted inhibitor of the classical and alternative pathway C3 convertases, prevents arthritis in active immunization and passive transfer mouse models (2019), Mol. Immunol., 105, 150-164 .